Organism: Homo sapiens

Regulation collected from pathway and interaction resources:
- KMT2A (Histone-lysine N-methyltransferase 2A) activates [this gene product] [SPIKE; PMID 15941828, 18082152]
- RARA (Retinoic acid receptor alpha) acts on [this gene product] [SPIKE; PMID 16081280]
- BCOR (BCL-6 corepressor) represses transcription of [this gene product] [SIGNOR; PMID 26847029]
- EZH2 (Histone-lysine N-methyltransferase EZH2) induces transcription of [this gene product] [HTRI, HTRIdb; PMID 18460542]
- KDM6A (Lysine-specific demethylase 6A) induces transcription of [this gene product] [SIGNOR; PMID 24561908]
- KMT2A (Histone-lysine N-methyltransferase 2A) induces transcription of [this gene product] [ExTRI, IntAct, ReMap, TFe, DoRothEA confidence A; PMID 18082152]
- PCGF2 (Polycomb group RING finger protein 2) activates (majority of sources) or inhibits [this gene product] [ReMap, TRRUST, DoRothEA confidence A; PMID 22085718]
- TFAP2A (Transcription factor AP-2-alpha) induces transcription of [this gene product] [ExTRI, NTNU.Curated, Pavlidis2021; PMID 23660297]
- Transcription factors without a cited paper, each regulates transcription of [this gene product]: RARA [PAZAR, RegNetwork, TRED, DoRothEA confidence A]
- hsa-miR-196a-5p targets the mRNA of [this gene product] [miRTarBase, miRecords; PMID 15105502, 19418581]
- hsa-miR-142-3p targets the mRNA of [this gene product] [miRTarBase; PMID 24057258]

Intercellular roles and location: intracellular

Target: HOXA7
Identifier: P31268
Protein name: Homeobox protein Hox-A7